Possible Homo sapiens genes, matched automatically to the figure's text: EPHB4, EPO, TSC2, MTOR, MSC

Caption: HIFs/EPO pathway. (A) PI3K/Akt signaling pathway. EPO stimulation activates PI3-kinase, and protein kinase B (PKB)/protein kinase-B (Akt) is activated downstream of PI3-kinase. Activated Akt phosphorylates decrease the ability of TSC2 to inhibit mTOR, resulting in the activation of mTOR, which mediates bone. EPO directly promotes the differentiation of MSCs into osteoblasts via the PI3K/AKT signal pathway and decreases osteoclast activity at the same time. (B) EphrinB2/EphB4 signaling pathway. EPO induces enhanced expression of EphB4 by osteoblasts, which, when activated by EphrinB2 expressed by osteoclasts, leads to enhanced osteoblast activity, increasing bone formation. (C) Skeletal repair. EPO lowers NF-κB expression and regulates inflammation, promoting fracture healing. At the same time, EPCs migrate to ischaemic areas or defect sites to improve the repair of blood vessels. EPO interacts with EPOR-expressed hypertrophic chondrocytes to promote endochondral ossification.
Paper: Hypoxia-Inducible Factors Signaling in Osteogenesis and Skeletal Repair. Qiuyue Qin, et al. Int J Mol Sci. 2022 Oct;23(19):11201. PMC9569554, F4
Pathway figure: Hypoxia-Inducible Factors Signaling in Osteogenesis and Skeletal Repair
